MMS2 (SGD:S000003055)
Organism: Saccharomyces cerevisiae S288C
Type: Gene Ontology causal activity model

Annotated activities:
- MMS2 acts in free ubiquitin chain polymerization [PMID 19706603]
- MMS2 acts in protein polyubiquitination [PMID 10089880]
- MMS2 acts in protein targeting to vacuolar membrane [PMID 32265276]
- MMS2 acts in DNA damage tolerance [PMID 10089880]
Other statements:
- MMS2 (contributes to ubiquitin-protein transferase activity) [PMID 10089880]
- MMS2 (located in cytoplasm) [PMID 10880451]
- MMS2 (located in fungal-type vacuole membrane) [PMID 32265276]
- MMS2 (located in nucleus) [PMID 10880451]
- MMS2 (part of ubiquitin conjugating enzyme complex) [PMID 10089880]